EC 3.1.3.16, phosphoprotein phosphatase (SABIO-RK enzyme)
Other names: phosphatase I; phosphoprotein phosphohydrolase; protein phosphatase-1; protein phosphatase-2A; protein phosphatase-2B; protein phosphatase-2C; protein D phosphatase; phosphospectrin phosphatase; casein phosphatase; Aspergillus awamori acid protein phosphatase; calcineurin; phosphatase 2A; phosphatase 2B; phosphatase II; phosphatase IB; phosphatase C-II; polycation modulated (PCM-) phosphatase; phosphopyruvate dehydrogenase phosphatase; phosphatase SP; branched-chain alpha-keto acid dehydrogenase phosphatase; BCKDH phosphatase; 3-hydroxy 3-methylglutaryl coenzymeA reductase phosphatase; HMG-CoA reductase phosphatase; phosphatase H-II; phosphatase III; protein phosphatase; phosphatase IV
Class: Hydrolases > Acting on ester bonds > Phosphoric monoester hydrolases

Reactions measured:
- H2O + Phosphoprotein <-> Phosphate + Protein
- H2O + 4-Nitrophenyl phosphate <-> Phosphate + p-Nitrophenol
- H2O + SpoIIAA-phosphorylated <-> Phosphate + SpoIIAA
- H2O + cdc2k-P <-> Phosphate + cdc2k
- H2O + p-cyclin_cdc2-p <-> Phosphate + p-cyclin_cdc2
- H2O + Casein kinase I epsilon phosphorylated <-> Phosphate + Casein kinase I epsilon
- H2O + O-Phospho-tau-protein <-> Phosphate + tau-Protein
- H2O + [Myelin basic protein]-serine/threonine phosphate <-> Phosphate + [Myelin basic protein]-serine/threonine
- H2O + [Elongation factor Tu]-serine/threonine phosphate <-> Phosphate + [Elongation factor Tu]-serine/threonine
- Phosphate + S6K1 <-> H2O + S6K1p
- H2O + RRApTVA <-> Phosphate + RRATVA
- H2O + HFPQFpSYSAS <-> Phosphate + HFPQFSYSAS
- H2O + IERPKpSerFSTEK <-> Phosphate + IERPKSFSTEK